maltose 6'-phosphate phosphatase
EC 3.1.3.90
Class: Hydrolases > Acting on ester bonds > Phosphoric-monoester hydrolases
Systematic name: maltose 6'-phosphate phosphohydrolase
Also called: maltose 6'-P phosphatase; mapP (gene name)

Reaction
maltose 6'-phosphate + H2O = maltose + phosphate

Reactions in KEGG
Maltose 6'-phosphate + H2O <=> Maltose + Orthophosphate (R10486)

Substrates
maltose 6'-phosphate; H2O

Products
maltose; phosphate

Pathways
Starch and sucrose metabolism (map00500)
Metabolic pathways (map01100)

Comment
The enzyme from the bacterium Enterococcus faecalis also has activity with the sucrose isomer turanose 6'-phosphate (alpha-D-glucopyranosyl-(1->3)-D-fructose 6-phosphate).

Orthologs
maltose 6'-phosphate phosphatase (mapP, K06896)

History
EC 3.1.3.90 created 2013

References
Mokhtari A et al. Enterococcus faecalis utilizes maltose by connecting two incompatible metabolic routes via a novel maltose 6'-phosphate phosphatase (MapP). Mol Microbiol 88:234-53 (2013) PMID:23490043
